8-methyl-3-hydroxy-decanoyl-ACP (cpd11505) in ModelSEED biochemistry

formula C22H41N2O9PRS, charge -1, mass 541.0

Formed in:
- NADPH + H+ + 8-methyl-3-oxo-decanoyl-ACP <=> NADP + 8-methyl-3-hydroxy-decanoyl-ACP (rxn05368, EC 1.1.1.0)
Consumed in:
- 8-methyl-3-hydroxy-decanoyl-ACP <=> H2O + 8-methyl-trans-dec-2-enoyl-ACP (rxn05369, EC 4.2.1.0)